ANO1-AS1 (Homo sapiens): relations recorded in Comparative Toxicogenomics Database

ANO1-AS1 is affected by sodium arsenite [PMID 34032870].